Reaction class: C2x-C4a:N2x+*-*+O4a:C1x-C1b; N2x-N1a:C2x-*:C1y-C1c
KEGG reaction class RC00694 (atom-type changes at the reaction centre, the different atoms and the matched atoms)

## Substrate-product pairs
(S)-2,3,4,5-Tetrahydropyridine-2-carboxylate / L-2-Aminoadipate 6-semialdehyde
L-Glutamate 5-semialdehyde / (S)-1-Pyrroline-5-carboxylate
L-Pyrrolysine / (2R,3R)-3-Methylglutamyl-5-semialdehyde-N6-lysine

## Reactions
(S)-2,3,4,5-Tetrahydropyridine-2-carboxylate + H2O <=> L-2-Aminoadipate 6-semialdehyde (R02317)
L-Glutamate 5-semialdehyde <=> (S)-1-Pyrroline-5-carboxylate + H2O (R03314)
(2R,3R)-3-Methylglutamyl-5-semialdehyde-N6-lysine <=> L-Pyrrolysine + H2O (R10013)

## Pathways
Lysine biosynthesis (rn00300)
Lysine degradation (rn00310)
Arginine and proline metabolism (rn00330)
Carbapenem biosynthesis (rn00332)
Tropane, piperidine and pyridine alkaloid biosynthesis (rn00960)
Metabolic pathways (rn01100)
Biosynthesis of secondary metabolites (rn01110)
Microbial metabolism in diverse environments (rn01120)
Biosynthesis of amino acids (rn01230)

## Orthologs
lysine 6-dehydrogenase [EC:1.4.1.18] (K19064)
